Pathway figure: NOX4 stimulates ANF secretion via activation of the Sirt1/Nrf2/ATF3/4 axis in hypoxic beating rat atria
Paper: NOX4 stimulates ANF secretion via activation of the Sirt1/Nrf2/ATF3/4 axis in hypoxic beating rat atria. Zhi-Yu Li, et al. Mol Med Rep. 2022 Mar;25(3):84. PMC8809118, F7
Possible Homo sapiens genes, matched automatically to the figure's text: NOX4, SIRT1, KEAP1, ATF3, ATF4, LEF1, TCF4, TCF3

Caption: Schematic of the NOX4/Sirt1/Nrf2 signaling pathway, which regulates ANF secretion during hypoxia. NOX4, NADPH oxidase 4; Sirt1, silent information regulator 1; Nrf2, nuclear factor erythroid-2-related factor 2; p62, sequestosome 1; Keap1, Kelch-like ECH-associated protein 1; ATF, activating transcription factor; TCF, T-cell factor; LEF1, lymphoid enhancer factor 1; ANF, atrial natriuretic factor.
